A compound

[Properties]
* Formula: C7H5ClN2O
* Exact mass: 168.0090
* Mol weight: 168.58

This compound is Zoxazolamine.
KEGG compound C13841

[Cross-references]
* CAS: 61-80-3
* PubChem: 854086
* ChEBI: 35053
* PDB-CCD: 36R[PDBj]
* NIKKAJI: J4.820H
